References for The Aerolysin Channel-forming Toxin (Aerolysin) Family (TC 1.C.4)

Abrami, L., M. Fivaz, and F.G. van der Goot. (2000). Adventures of a pore-forming toxin at the target cell surface. Trends Microbiol. 8:168-172.
Akiba, T. and S. Okumura. (2016). Parasporins 1 and 2: their structure and activity. J Invertebr Pathol. [Epub: Ahead of Print]
Akiba, T., Y. Abe, S. Kitada, Y. Kusaka, A. Ito, T. Ichimatsu, H. Katayama, T. Akao, K. Higuchi, E. Mizuki, M. Ohba, R. Kanai, and K. Harata. (2009). Crystal structure of the parasporin-2 Bacillus thuringiensis toxin that recognizes cancer cells. J. Mol. Biol. 386: 121-133.
Bischofberger, M., I. Iacovache, D. Boss, F. Naef, F.G. van der Goot, and N. Molina. (2016). Revealing Assembly of a Pore-Forming Complex Using Single-Cell Kinetic Analysis and Modeling. Biophys. J. 110: 1574-1581.
Chen, L.L., J. Xie, D.D. Cao, N. Jia, Y.J. Li, H. Sun, W.F. Li, B. Hu, Y. Chen, and C.Z. Zhou. (2018). The pore-forming protein Aep1 is an innate immune molecule that prevents zebrafish from bacterial infection. Dev Comp Immunol 82: 49-54.
Chooduang, S., W. Surya, J. Torres, and P. Boonserm. (2018). An aromatic cluster in Lysinibacillus sphaericus BinB involved in toxicity and proper in-membrane folding. Arch Biochem Biophys 660: 29-35. [Epub: Ahead of Print]
Cirauqui, N., L.A. Abriata, F.G. van der Goot, and M. Dal Peraro. (2017). Structural, physicochemical and dynamic features conserved within the aerolysin pore-forming toxin family. Sci Rep 7: 13932.
Cowell, S., W. Aschauer, H.J. Gruber, K.L. Nelson, and J.T. Buckley. (1997). The erythrocyte receptor for the channel-forming toxin aerolysin is a novel glycosylphosphatidylinositol-anchored protein. Mol. Microbiol. 25: 343-350.
Dang, L., P. Rougé, and E.J.M. Van Damme. (2017). Amaranthin-Like Proteins with Aerolysin Domains in Plants. Front Plant Sci 8: 1368.
Degiacomi MT., Iacovache I., Pernot L., Chami M., Kudryashev M., Stahlberg H., van der Goot FG. and Dal Peraro M. (2013). Molecular assembly of the aerolysin pore reveals a swirling membrane-insertion mechanism. Nat Chem Biol. 9(10):623-9.
Dong, J., S. Li, S. Zhou, Y. Liu, Q. Yang, N. Xu, Y. Yang, B. Cheng, and X. Ai. (2025). Novel Insights into the Therapeutic Effect of Amentoflavone Against Infection by Blocking the Activity of Aerolysin. Int J Mol Sci 26:.
Galinier, R., J. Portela, Y. Moné, J.F. Allienne, H. Henri, S. Delbecq, G. Mitta, B. Gourbal, and D. Duval. (2013). Biomphalysin, a new β pore-forming toxin involved in Biomphalaria glabrata immune defense against Schistosoma mansoni. PLoS Pathog 9: e1003216.
Hayakawa, T., M. Miyazaki, S. Harada, M. Asakura, and T. Ide. (2020). Channel-pore cation selectivity is a major determinant of Bacillus thuringiensis Cry46Ab mosquitocidal activity. Appl. Microbiol. Biotechnol. 104: 8789-8799.
Iacovache, I., M.T. Degiacomi, L. Pernot, S. Ho, M. Schiltz, M. Dal Peraro, and F.G. van der Goot. (2011). Dual chaperone role of the C-terminal propeptide in folding and oligomerization of the pore-forming toxin aerolysin. PLoS Pathog 7: e1002135.
Iacovache, I., P. Paumard, H. Scheib, C. Lesieur, N. Sakai, S. Matile, M.W. Parker, and F.G. van der Goot. (2006). A rivet model for channel formation by aerolysin-like pore-forming toxins. EMBO. J. 25: 457-466.
Iacovache, I., S. De Carlo, N. Cirauqui, M. Dal Peraro, F.G. van der Goot, and B. Zuber. (2016). Cryo-EM structure of aerolysin variants reveals a novel protein fold and the pore-formation process. Nat Commun 7: 12062.
Imagawa, T., Y. Dohi, and Y. Higashi. (1994). Cloning, nucleotide sequence and expression of a hemolysin gene of Clostridium septicum. FEMS Microbiol. Lett. 117: 287-292.
Knapp O., Maier E., Mkaddem SB., Benz R., Bens M., Chenal A., Geny B., Vandewalle A. and Popoff MR. (2010). Clostridium septicum alpha-toxin forms pores and induces rapid cell necrosis. Toxicon. 55(1):61-72.
Kulma, M. and G. Anderluh. (2021). Beyond pore formation: reorganization of the plasma membrane induced by pore-forming proteins. Cell Mol Life Sci. [Epub: Ahead of Print]
Lima, C., G.R. Disner, M.A.P. Falcão, A.C. Seni-Silva, A.L.A. Maleski, M.M. Souza, M.C. Reis Tonello, and M. Lopes-Ferreira. (2021). The Natterin Proteins Diversity: A Review on Phylogeny, Structure, and Immune Function. Toxins (Basel) 13:.
Liu, L., C.J. Deng, Y.L. Duan, C.J. Ye, D.H. Gong, X.L. Guo, W.H. Lee, J. Zhou, S.A. Li, and Y. Zhang. (2021). An Aerolysin-like Pore-Forming Protein Complex Targets Viral Envelope to Inactivate Herpes Simplex Virus Type 1. J Immunol 207: 888-901.
Mancheño, J.M., H. Tateno, I.J. Goldstein, M. Martínez-Ripoll, and J.A. Hermoso. (2005). Structural analysis of the Laetiporus sulphureus hemolytic pore-forming lectin in complex with sugars. J. Biol. Chem. 280: 17251-17259.
Melton, J.A., M.W. Parker, J. Rossjohn, J.T. Buckley, and R.K. Tweten. (2004). The identification and structure of the membrane-spanning domain of the Clostridium septicum alpha toxin. J. Biol. Chem. 279: 14315-14322.
Miyazaki, M., M. Asakura, T. Ide, and T. Hayakawa. (2023). Random Mutational Analysis Targeting Residue K within the Transmembrane β-Hairpin of the Mosquitocidal Mpp46Ab Toxin. Biology (Basel) 12:.
Moar, W.J., A.J. Evans, C.R. Kessenich, J.A. Baum, D.J. Bowen, T.C. Edrington, J.A. Haas, J.K. Kouadio, J.K. Roberts, A. Silvanovich, Y. Yin, B.E. Weiner, K.C. Glenn, and M.L. Odegaard. (2016). The sequence, structural, and functional diversity within a protein family and implications for specificity and safety: The case for ETX_MTX2 insecticidal proteins. J Invertebr Pathol. [Epub: Ahead of Print]
Nguyen, D.H., Z. Liao, J.T. Buckley, and J.E.K. Hildreth. (1999). The channel-forming toxin aerolysin neutralizes human immunodeficiency virus type 1. Mol. Microbiol. 33: 659-666.
Parker, M.W., F.G. van der Goot, and J.T. Buckley. (1996). Aerolysin–the ins and outs of a model channel-forming toxin. Mol. Microbiol. 19: 205-212.
Parker, M.W., J.T. Buckley, J.P. Postma, A.D. Tucker, K. Leonard, F. Pattus, and D. Tsernoglou. (1994). Structure of the Aeromonas toxin proaerolysin in its water-soluble and membrane-channel states. Nature 367: 292-295.
Podobnik, M., M. Kisovec, and G. Anderluh. (2017). Molecular mechanism of pore formation by aerolysin-like proteins. Philos Trans R Soc Lond B Biol Sci 372:.
Rawat, N., M.O. Pumphrey, S. Liu, X. Zhang, V.K. Tiwari, K. Ando, H.N. Trick, W.W. Bockus, E. Akhunov, J.A. Anderson, and B.S. Gill. (2016). Wheat Fhb1 encodes a chimeric lectin with agglutinin domains and a pore-forming toxin-like domain conferring resistance to Fusarium head blight. Nat. Genet. 48: 1576-1580.
Roesel, T., C. Cao, J.F. Bada Juarez, M. Dal Peraro, and S. Roke. (2024). Dissecting the Membrane Association Mechanism of Aerolysin Pores at Femtomolar Concentrations Using Water as a Probe. Nano Lett 24: 13888-13894.
Saier, M.H., Jr., B.H. Eng, S. Fard, J. Garg, D.A. Haggerty, W.J. Hutchinson, D.L. Jack, E.C. Lai, H.J. Liu, D.P. Nusinew, A.M. Omar, S.S. Pao, I.T. Paulsen, J.A. Quan, M. Sliwinski, T.-T. Tseng, S. Wachi, and G.B. Young. (1999). Phylogenetic characterization of novel transport protein families revealed by genome analyses. Biochim. Biophys. Acta 1422: 1-56.
Schubert, E., I.R. Vetter, D. Prumbaum, P.A. Penczek, and S. Raunser. (2018). Membrane insertion of α-xenorhabdolysin in near-atomic detail. Elife 7:.
Sher, D. and E. Zlotkin. (2009). A hydra with many heads: protein and polypeptide toxins from hydra and their biological roles. Toxicon 54: 1148-1161.
Sher, D., Y. Fishman, M. Zhang, M. Lebendiker, A. Gaathon, J.M. Mancheno, and E. Zlotkin. (2005). Hydralysins, a new category of β-pore-forming toxins in cnidaria. J. Biol. Chem. 280: 22847-2255.
Sher, D., Y. Fishman, N. Melamed-Book, M. Zhang, and E. Zlotkin. (2008). Osmotically driven prey disintegration in the gastrovascular cavity of the green hydra by a pore-forming protein. FASEB J. 22: 207-214.
Srisucharitpanit K., Yao M., Promdonkoy B., Chimnaronk S., Tanaka I. and Boonserm P. (2014). Crystal structure of BinB: a receptor binding component of the binary toxin from Lysinibacillus sphaericus. Proteins. 82(10):2703-12.
Surya, W., S. Chooduang, Y.K. Choong, J. Torres, and P. Boonserm. (2016). Binary Toxin Subunits of Lysinibacillus sphaericus Are Monomeric and Form Heterodimers after In Vitro Activation. PLoS One 11: e0158356.
Transue, T.R., A.K. Smith, H. Mo, I.J. Goldstein, and M.A. Saper. (1997). Structure of benzyl T-antigen disaccharide bound to Amaranthus caudatus agglutinin. Nat Struct Biol 4: 779-783.
Wang, Q., X. Bian, L. Zeng, F. Pan, L. Liu, J. Liang, L. Wang, K. Zhou, W. Lee, Y. Xiang, S. Li, M. Teng, X. Li, X. Guo, and Y. Zhang. (2020). A cellular endolysosome-modulating pore-forming protein from a toad is negatively regulated by its paralog under oxidizing conditions. J. Biol. Chem. [Epub: Ahead of Print]
Whisstock, J.C. and M.A. Dunstone. (2013). Structural biology: Torqueing about pores. Nat Chem Biol 9: 605-606.
Wu, X.J., N. Dinguirard, G. Sabat, H.D. Lui, L. Gonzalez, M. Gehring, U. Bickham-Wright, and T.P. Yoshino. (2017). Proteomic analysis of Biomphalaria glabrata plasma proteins with binding affinity to those expressed by early developing larval Schistosoma mansoni. PLoS Pathog 13: e1006081.
Yang, C., L. Xie, Y. Ma, X. Cai, G. Yue, G. Qin, M. Zhang, G. Gong, X. Chang, X. Qiu, L. Luo, and H. Chen. (2021). Study on the fungicidal mechanism of glabridin against Fusarium graminearum. Pestic Biochem Physiol 179: 104963.
Zhang, M., Y. Fishman, D. Sher, and E. Zlotkin. (2003). Hydralysin, a novel animal group-selective paralytic and cytolytic protein from a noncnidocystic origin in hydra. Biochemistry 42: 8939-8944.